MNXR146541: hydrogen peroxide reductase (thioredoxin)

Reaction: H(+) + H2O2 + Thioredoxin = trdox + 2 H2O
Mass and charge balanced.
Compounds:
- H(+) (MNXM1; mnx:PROTON), H, charge 1, SMILES [H+]
- H2O2 (MNXM732620; chebi:16240), H2O2, charge 0, SMILES [H]OO[H]
- Thioredoxin (MNXM741334; keggC:C00342), C10H14N4O4S2*4, charge 0, SMILES [*]N[C@@H](CS)C(=O)N[C@@H]([*])C(=O)N[C@@H]([*])C(=O)N[C@@H](CS)C([*])=O
- trdox (MNXM729079; seedM:cpd11420), C10H13N4O4S2*4, charge 1, SMILES [*][NH2+][C@H]1CSSC[C@@H](C([*])=O)NC(=O)[C@H]([*])NC(=O)[C@H]([*])NC1=O
- H2O (WATER; mnx:WATER), H2O, charge 0, SMILES [H]O[H]
EC numbers: 1.11.1.-

The same reaction in each source database:
- ModelSEED rxn09296 (hydrogen peroxide reductase (thioredoxin); RXN0-267; THIORDXi; Thioredoxin, irreversible; thiol peroxidase): H2O2 + trdrd = 2 H2O + trdox
- ModelSEED rxn30436 (hydrogen peroxide reductase (thioredoxin), mitochondrial; RXN0-267; THIORDXm; Thioredoxin, irreversible; hydrogen peroxide reductase (thioredoxin); thiol peroxidase): H2O2 + trdrd = 2 H2O + trdox
- ModelSEED rxn30437 (Thioredoxin, nuclear, irreversible; RXN0-267; THIORDXni; Thioredoxin, irreversible; hydrogen peroxide reductase (thioredoxin); thiol peroxidase): H2O2 + trdrd = 2 H2O + trdox
- ModelSEED rxn30438 (hydrogen peroxide reductase (thioredoxin), peroxisomal; RXN0-267; THIORDXp; Thioredoxin, irreversible; hydrogen peroxide reductase (thioredoxin); thiol peroxidase): H2O2 + trdrd = 2 H2O + trdox
- ModelSEED rxn32910 (RXN0-267; Thioredoxin, irreversible; hydrogen peroxide reductase (thioredoxin); rxn1420_r; thiol peroxidase): H2O2 + trdrd = 2 H2O + trdox
- ModelSEED rxn32913 (RXN0-267; Thioredoxin, irreversible; hydrogen peroxide reductase (thioredoxin); rxn1420_g; thiol peroxidase): H2O2 + trdrd = 2 H2O + trdox
- ModelSEED rxn32934 (RXN0-267; Thioredoxin, irreversible; hydrogen peroxide reductase (thioredoxin); rxn1420_v; thiol peroxidase): H2O2 + trdrd = 2 H2O + trdox
